Molecules associated with the canonical pathway (CP) ERK/MAPK signaling in the function of two stages of oocyte development
Comprehensive Proteomics Analysis of In Vitro Canine Oviductal Cell-Derived Extracellular Vesicles. Seok Hee Lee, et al. Animals (Basel). 2021 Feb;11(2):573. PMC7926305, F5

Molecules associated with the canonical pathway (CP) ERK/MAPK signaling in the function of two stages of oocyte development. The Ingenuity Knowledge Base defines both CPs. (a) The relationship between MAPKs, RAS, and Hsp27 with oocyte maturation in ERK/MAPK signaling. (b) The relationship between MAPKs with the expansion of the cumulus–oocyte complex in ERK/MAPK signaling. The proteins highlighted with shadowed blocks are identified in three biological samples of canine in vitro oviductal cell-derived extracellular vesicles. The solid gray lines represent the genes associated with a CP. The arrows represent the directionality of the interaction between molecules or a molecule and a bio-function. The solid line is for direct interaction, and the dashed line is for indirect interaction.

Text mining of the figure suggests these Homo sapiens genes: CP, RRAS, RAP1B
Text mining of the figure suggests these Mus musculus genes: Cp, Rras, Rap1b, pk, ras
